MNXR193366: reaction in the MetaNetX namespace

Reaction: an N7-methylguanine in DNA + H2O = N(7)-methylguanine + H(+) + a DNA containing an apurinic/apyrimidinic site
Mass and charge balanced.
Compounds:
- an N7-methylguanine in DNA (MNXM1134580; metacycM:N7-METHYLGUANINE-IN-DNA), C21H28N5O20P4*4, charge -3, SMILES [*]OP(=O)([O-])OC[C@H]1O[C@@H]([*])C[C@@H]1OP(=O)([O-])OC[C@H]1O[C@@H](N2C=[N+](C)C3=C2N=C(N)NC3=O)C[C@@H]1OP(=O)([O-])OC[C@H]1O[C@@H]([*])C[C@@H]1OP(=O)([O-])O[*]
- H2O (WATER; mnx:WATER), H2O, charge 0, SMILES [H]O[H]
- N(7)-methylguanine (MNXM14199; chebi:28664), C6H7N5O, charge 0, SMILES CN1C=NC2=C1C(=O)NC(N)=N2
- H(+) (MNXM1; mnx:PROTON), H, charge 1, SMILES [H+]
- a DNA containing an apurinic/apyrimidinic site (MNXM738920; metacycM:DNA-containing-abasic-Sites), C15H22O20P4*4, charge -4, SMILES [*]OP(=O)([O-])OC[C@H]1O[C@@H]([*])C[C@@H]1OP(=O)([O-])OC[C@H]1O[C@@H](O)C[C@@H]1OP(=O)([O-])OC[C@H]1O[C@@H]([*])C[C@@H]1OP(=O)([O-])O[*]
EC numbers: 3.2.2

The same reaction in each source database:
- MetaCyc RXN-21728: an N7-methylguanine in DNA + H2O => a DNA containing an apurinic/apyrimidinic site + N7-methylguanine + H+
